Possible Homo sapiens genes, matched automatically to the figure's text: XIST, JAK2, NSUN6, STAT3, CCL2, MST1, ICAM1

Caption: a ∣ Downregulation of XIST expression levels activates epithelial–mesenchymal transition (EMT) and MET, leading to stemness, invasion, increased production and release of miR-503, which subsequently induces M2 microglia polarization and T cell responses in breast cancer brain metastases. b ∣ lnc-BM interacts with JAK2 to activate STAT1/STAT3 leading to activation of ICAM1, thereby permitting malignant cell co-option of brain endothelial cells. This also activates CCL2 and induces CCL2-dependent macrophage recruitment to brain metastases. c ∣ MAYA promotes bone metastases via activation of YAP1 and methylation of the Hippo pathway gene MST1, leading to increased connective tissue growth factor (CTGF) and osteoblast differentiation.
Paper: Long noncoding RNAs in cancer metastasis. S. John Liu, et al. Nat Rev Cancer. ;21(7):446-460. PMC8288800, F5
Pathway figure: Long noncoding RNAs in metastasis site-specific tropism
